EC 3.4.24.69: bontoxilysin (BRENDA) (part 4 of 11)
Reaction: Limited hydrolysis of proteins of the neuroexocytosis apparatus, synaptobrevin (also known as neuronal vesicle-associated membrane protein, VAMP), synaptosome-associated protein of 25 kDa (SNAP25) or syntaxin. No detected action on small molecule substrates

Kumaran, D.; Rawat, R.; Ludivico, M.L.; Ahmed, S.A.; Swaminathan, S. Structure and substrate based inhibitor design for clostridium botulinum neurotoxin serotype A (2008), J. Biol. Chem., 283, 18883-18891.
Organisms: Clostridium botulinum
Protein: botA (P10845) (seven antigenically distinct serotypes of neurotoxins)
Reaction and mechanism: Limited hydrolysis of proteins of the neuroexocytosis apparatus, synaptobrevin (also known as neuronal vesicle-associated membrane protein, VAMP), synaptosome-associated protein of 25 kDa (SNAP25) or syntaxin. No detected action on small molecule substrates (enzyme-substrate interaction at the active site, Tyr366 and Arg363 are important for catalysis, the S1' site is formed by Phe194, Thr215, Thr220, Asp370, and Arg363, reaction mechanism, overview)
Natural substrates and products: the seven antigenically distinct serotypes of Clostridium botulinum neurotoxins cleave specific SNARE complex proteins and block the release of neurotransmitters causing flaccid paralysis and are considered potential bioweapons, botulinum neurotoxin type A is the most potent among the clostridial neurotoxins
Inhibitors (-): RRGC (an inhibitory substrate analogue tetrapeptide, binding structure, overview); RRGI (an inhibitory substrate analogue tetrapeptide, binding structure, overview); RRGL (an inhibitory substrate analogue tetrapeptide, binding structure, overview); RRGM (an inhibitory substrate analogue tetrapeptide, binding structure, overview)
Crystal structure: purified recombinant enzyme free or in complex with substrate analogue inhibitor peptides, sitting drop vapor diffusion method at room temperature, 0.002 ml of 20 mg/ml enzyme in 2 mM DTT, 200 mM NaCl, and 20 mM HEPES, pH 7.4, is mixed with 0.002 ml reservoir solution containing 15% w/v PEG 3350, 0.3 M ammonium sulfate and 100 mM Bis-Tris buffer, pH 6.8 , equilibration against 0.8 ml of reservoir solution, plate-like crystals within a week, recombinant Balc424 is co-crystallized individually with the tetrapeptides, sitting drop vapor diffusion method at room temperature using conditions similar to native protein, Balc424 gives good complex crystals with RRGC, RRGM, RRGL and RRGI at stoichiometric ratios of 1:30, 1:30, 1:40 and 1:40, respectively, X-ray diffraction structure determination and analysis at 1.6-1.8 A resolution
Application: drug development (the enzyme is a target for design of specific inhibitors); the enzyme is used as a biowapon
Names used: Balc424; botulinum neurotoxin type A; Clostridium botulinum neurotoxin serotype A

Neumeyer, T.; Schiffler, B.; Maier, E.; Lang, A.E.; Aktories, K.; Benz, R. Clostridium botulinum C2 toxin. Identification of the binding site for chloroquine and related compounds and influence of the binding site on properties of the C2II channel (2008), J. Biol. Chem., 283, 3904-3914.
Organisms: Clostridium botulinum
Natural substrates and products: the proteolytically activated 60 kDa C2II binding component is essential for C2I transport into target cells involving especially amino acids Glu399, Asp426, and Phe428, it forms heptameric channels into membranes that are cation-selective and can be blocked by chloroquine and related compounds
Metals and ions: the C2II channel is cation-selective
Inhibitors (-): Chloroquine (the C2II channel can be blocked by chloroquine and related compounds)
Localisation: membrane (the C2II binding component forms cation-selective and chloroquine-sensitive heptameric channels into lipid bilayer membranes, which is essential for C2I catalytic component transport into target cells)
Post-translational modification: proteolytic modification (the C2II binding enzyme component is proteolytically activated)
Variants: D341A (site-directed mutagenesis, a C2II component mutant, the mutant shows unaltered channel forming activity compared to the wild-type enzyme); D342C (site-directed mutagenesis, a C2II component mutant, the mutant shows unaltered channel forming activity compared to the wild-type enzyme); D426A (site-directed mutagenesis, a C2II component mutant, the mutant shows unaltered channel forming activity compared to the wild-type enzyme); E272A (site-directed mutagenesis, a C2II component mutant, the mutant shows unaltered channel forming activity compared to the wild-type enzyme); E280C (site-directed mutagenesis, a C2II component mutant, the mutant shows unaltered channel forming activity compared to the wild-type enzyme); E346A (site-directed mutagenesis, a C2II component mutant, the mutant shows unaltered channel forming activity compared to the wild-type enzyme); E399/D426A/F428A (site-directed mutagenesis, a C2II component mutant, the mutant shows almost no channel forming activity); E399A (site-directed mutagenesis, a C2II component mutant, the mutant shows unaltered channel forming activity compared to the wild-type enzyme); E399A/D425A (site-directed mutagenesis, a C2II component mutant, the mutant shows almost no channel forming activity); F428A (site-directed mutagenesis, a C2II component mutant, the mutant shows altered chloroquine binding and almost no channel formation activity compared to the wild-type enzyme); F428D (site-directed mutagenesis, a C2II component mutant, the mutant shows altered chloroquine binding and almost no channel formation activity compared to the wild-type enzyme); F428W (site-directed mutagenesis, a C2II component mutant, the mutant shows altered chloroquine binding and almost no channel formation activity compared to the wild-type enzyme); F428Y (site-directed mutagenesis, a C2II component mutant, the mutant shows altered chloroquine binding and almost no channel formation activity compared to the wild-type enzyme)
Subunits: heptamer (7 * 60000, activated C2II binding component, which oligomerizes into heptamers and forms channels in lipid bilayer membranes, residues 303-330 of C2II contain a conserved pattern of alternating hydrophobic and hydrophilic residues, which is involved in the formation of two amphipathic beta-strands involved in membrane insertion and channel formation); Clostridium botulinum C2 toxin is a binary AB type toxin that is structurally organized into distinct enzyme and binding components, i.e. A and C2I components and B and C2II components, respectively
Molecular weight: 60000 Da (7 * 60000, activated C2II binding component, which oligomerizes into heptamers and forms channels in lipid bilayer membranes, residues 303-330 of C2II contain a conserved pattern of alternating hydrophobic and hydrophilic residues, which is involved in the formation of two amphipathic beta-strands involved in membrane insertion and channel formation)
Cloning: expression of GST-tagged wild-type and mutant C2II components in Escherichia coli strain BL21
Purification: recombinant GST-tagged wild-type and mutant C2II components from Escherichia coli strain BL21
Names used: Clostridium botulinum C2 toxin; Clostridium botulinum C2 toxin belongs to the family of binary AB type toxins

Sinha, J.; Inan, M.; Fanders, S.; Taoka, S.; Gouthro, M.; Swanson, T.; Barent, R.; Barthuli, A.; Loveless, B.M.; Smith, L.A.; Smith, T.; Henderson, I.; Ross, J.; Meagher, M.M. Cell bank characterization and fermentation optimization for production of recombinant heavy chain C-terminal fragment of botulinum neurotoxin serotype E (rBoNTE(H(c)): antigen E) by Pichia pastoris (2007), J. Biotechnol., 127, 462-474.
Organisms: Clostridium botulinum, Clostridium botulinum NCTC 11219
Natural substrates and products: SNAP25 + H2O -> ? (i.e. synaptosome-associated protein of 25 kDa, located at the host synaptic membrane, serotype E toxin cleaving SNAP25 prevents assembly of the synaptic fusion complex and therefore the fusion of the acetylcholine-containing vesicle and the synaptic membrane) [Clostridium botulinum, Clostridium botulinum NCTC 11219]
Substrates and products: SNAP25 + H2O -> ? (i.e. synaptosome-associated protein of 25 kDa, located at the host synaptic membrane) [Clostridium botulinum, Clostridium botulinum NCTC 11219]
Cloning: cell bank construction, expression of the C-terminal heavy chain fragment of botulinum neurotoxin serotype E in Pichia pastoris strain GS115, method development and evaluation using the pHILD4 Escherichia coli-Pichia pastoris shuttle plasmid, fermentation up-scaling, modeling, overview [Clostridium botulinum]
Application: medicine (process development for production of a candidate vaccine antigen by recombinant expression of the C-terminal heavy chain fragment of botulinum neurotoxin serotype E Pichia pastoris strain GS115) [Clostridium botulinum]
Names used: antigen E [Clostridium botulinum]; BoNTE [Clostridium botulinum]; botulinum neurotoxin serotype E [Clostridium botulinum]; HCE [Clostridium botulinum]

Burnett, J.C.; Opsenica, D.; Sriraghavan, K.; Panchal, R.G.; Ruthel, G.; Hermone, A.R.; Nguyen, T.L.; Kenny, T.A.; Lane, D.J.; McGrath, C.F.; Schmidt, J.J.; Vennerstrom, J.L.; Gussio, R.; Solaja, B.A.; Bavari, S. A refined pharmacophore identifies potent 4-amino-7-chloroquinoline-based inhibitors of the botulinum neurotoxin serotype A metalloprotease (2007), J. Med. Chem., 50, 2127-2136.
Organisms: Clostridium botulinum
Inhibitors (-): 4-amino-7-chloroquinoline (12% inhibition at 0.05 mM); methyl 3alpha-(N-[(7-chloroquinolin-4-yl)amino]ethyl)amino,7alpha,12alpha-diacetoxy-5beta-cholan-24-oate; methyl 3alpha-(N-[(7-chloroquinolin-4-yl)amino]ethyl)oxy,7alpha,12alpha-diacetoxy-5beta-cholan-24-oate (9% inhibition at 0.05 mM); methyl 3alpha-amino-7alpha,12alpha-diacetoxycholan-24-oate (13% inhibition at 0.05 mM); methyl 3beta-(N-[(7-chloroquinolin-4-yl)amino]ethyl)amino,7alpha,12alpha-diacetoxy-5beta-cholan-24-oate; inhibitory potency and activity-structure relationship of 4-amino-7-chloroquinoline substructure-based compounds, molecular modeling, overview, no inhibition by methyl cholate triacetate; N-(3alpha,7alpha,12alpha-triacetoxy-5beta-cholan-24-yl)-N'-(7'-chloroquinolin-4'-yl)-ethane-1,2-diamine; N-(methyl 7alpha,12alpha-diacetoxy-5beta-cholan-24-oate,3alpha-yloxy)-ethyl-N'-(7-chloroquinolin-4-yl)-ethane-1,2-diamine (62% inhibition at 0.05 mM); N1-(7-chloroquinolin-4-yl)-ethane-1,2-diamine (33% inhibition at 0.05 mM); N1-(7-chloroquinolin-4-yl)-propane-1,3-diamine (22% inhibition at 0.05 mM); tris[3-(7-chloroquinolin-4-yl)aminopropyl]amine
IC50: 0.0032 mM for tris[3-(7-chloroquinolin-4-yl)aminopropyl]amine; 0.007 mM for methyl 3alpha-(N-[(7-chloroquinolin-4-yl)amino]ethyl)amino,7alpha,12alpha-diacetoxy-5beta-cholan-24-oate; 0.01 mM for N-(3alpha,7alpha,12alpha-triacetoxy-5beta-cholan-24-yl)-N'-(7'-chloroquinolin-4'-yl)-ethane-1,2-diamine; 0.017 mM for methyl 3beta-(N-[(7-chloroquinolin-4-yl)amino]ethyl)amino,7alpha,12alpha-diacetoxy-5beta-cholan-24-oate
Names used: BoNT/A LC; botulinum neurotoxin serotype A; botulinum neurotoxin serotype A light chain

Jin, R.; Rummel, A.; Binz, T.; Brunger, A.T. Botulinum neurotoxin B recognizes its protein receptor with high affinity and specificity (2006), Nature, 444, 1092-1095.
Organisms: Clostridium botulinum
Natural substrates and products: BoNTs bind with high specificity at neuromuscular junctions and they impair exocytosis of synaptic vesicles containing acetylcholine through specific proteolysis of SNAREs, soluble N-ethylmaleimide-sensitive fusion protein attachment protein receptors, which constitute part of the synaptic vesicle fusion machinery, botulinum neurotoxins cause the neuroparalytic syndrome of botulism, BoNTs are biological hazard to humans and a serious potential bioweapon threat with a lethal dose of 1 ng/kg body weight
Substrates and products: the the receptor-binding domain of botulinum neurotoxin serotype B binds to the luminal domain of synaptotagmin II, i.e. Syt-II, interaction occurs at both neutral and acidic endosomal pH, residues Glu44 to Lys60 become structured with residues Phe47 to Ile58 forming an alpha-helix, the HCB-Syt-II complex is stabilized by extensive intermolecular interactions involving two pronounced pockets on the HCB surface, structure, overview, high selectivity of BoNT/B among synaptotagmin I and II isoforms
Variants: construction of a HCB-Syt-II fusion protein by fusion of the HC fragment of BoNT/B, residues 858-1291, with the luminal domain of rat Syt-II, residues 861, connected by a 15-residue linker, PPTPGSAWSHPQFEK, including a Strep-tag, site-directed mutagenesis analysis of the toxin-receptor binding site in BoNT/B and in the luminal domains of Syt-I and Syt-II, overview
Crystal structure: purified recombinant protein consisting of the receptor-binding domain of botulinum neurotoxin serotype B fused to the luminal domain of synaptotagmin II, vapour diffusion method, 20°C, using first 13% PEG 6000 and 0.1 M HEPES pH 7.0, and second, 0.8 M sodium citrate, pH 6.5, X-ray diffraction structure detremination and analysis at 2.15 A resolution, molecular replacement and modeling
Cloning: expression of Strep-tagged HCB-Syt-II fusion protein
Application: drug development (botulinum toxins are targets for rational development of preventive vaccines or inhibitors); botulinum neurotoxins are biological hazards to humans and a serious potential bioweapon threat
Names used: BoNT/B; botulinum neurotoxin B; botulinum neurotoxin serotype B; HCB

Tang, J.; Park, J.G.; Millard, C.B.; Schmidt, J.J.; Pang, Y.P. Computer-aided lead optimization: improved small-molecule inhibitor of the zinc endopeptidase of botulinum neurotoxin serotype A (2007), PLoS ONE, 2, e761.
Organisms: Clostridium botulinum
Substrates and products: SNAP25(187-203) + H2O -> ? (i.e. soluble N-ethylmaleimide-sensitive factor attachment protein 25, substrate fragmnent containing residues 87-203)
Metals and ions: Zn2+ (a zinc endopeptidase)
Inhibitors (-): ([[5-[[1-(4-ammoniobutyl)-2-phenyl-1H-indol-6-yl]carbonyl]-2-(3-hydroxyphenyl)thiophen-3-yl]acetyl]amino)oxidanide (synthesis and binding structure, overview, multiple molecular dynamics simulations of the endopeptidase in complex with inhibitor 2 using the dummy atom approach, overview); [[(5-[[1-(4-ammoniobutyl)-2-phenyl-1H-indol-6-yl]carbonyl]-2-phenylthiophen-3-yl)acetyl]amino]oxidanide (synthesis and binding structure, overview, multiple molecular dynamics simulations of the endopeptidase in complex with inhibitor 1 using the dummy atom approach, overview)
Ki: inhibition kinetics; 0.0038 mM for ([[5-[[1-(4-ammoniobutyl)-2-phenyl-1H-indol-6-yl]carbonyl]-2-(3-hydroxyphenyl)thiophen-3-yl]acetyl]amino)oxidanide (pH 7.3, 37°C, hydroxyl-containing analogue of BoNTA endopeptidase); 0.007 mM for [[(5-[[1-(4-ammoniobutyl)-2-phenyl-1H-indol-6-yl]carbonyl]-2-phenylthiophen-3-yl)acetyl]amino]oxidanide (pH 7.3, 37°C, wild-type BoNTA endopeptidase)
pH optimum: 7.3 (assay at)
Temperature optimum: 37 °C (assay at)
Names used: BoNTA endopeptidase; botulinum neurotoxin serotype A; botulinum neurotoxin serotype A endopeptidase

Fang, H.; Luo, W.; Henkel, J.; Barbieri, J.; Green, N. A yeast assay probes the interaction between botulinum neurotoxin serotype B and its SNARE substrate (2006), Proc. Natl. Acad. Sci. USA, 103, 6958-6963.
Organisms: Clostridium botulinum
Natural substrates and products: LC-mediated proteolysis of SNARE proteins and consequent inhibition of synaptic vesicle fusion to the presynaptic membrane of human motor neurons are responsible for flaccid paralysis associated with botulism
Substrates and products: LC-mediated proteolysis of soluble N-ethylmaleimide-sensitive factor attachment protein receptor, i.e. SNARE, proteins, complex reaction mechanism, overview; Sb-Snc2p fusion protein + H2O -> ? (a recombinant chimeric SNARE protein where a portion of neuronal synaptobrevin, Sb, is fused to Snc2p, a Sb ortholog required for protein secretion from yeast cells)
Variants: construction and growth-selection of chimeric SNARE mutations that inhibit proteolysis, when these mutations are introduced into Sb and examined for cleavage, substrate residues located near and distal to the cleavage site are important, including residues positioned near the Sb transmembrane domain, overview, additional mutations in a nine-residue SNARE motif
Cloning: regulated expression of serotype B-LC in yeast leads to cleavage of the chimera and a conditional growth defect
Names used: botulinum neurotoxin serotype B

Rawat, R.; Ashraf Ahmed, S.; Swaminathan, S. High level expression of the light chain of botulinum neurotoxin serotype C1 and an efficient HPLC assay to monitor its proteolytic activity (2008), Protein Expr. Purif., 60, 165-169.
Organisms: Clostridium botulinum
Natural substrates and products: SNAP25 + H2O -> ? (i.e. synaptosomal-associated protein of 25 kDa); Syntaxin + H2O -> ?; VAMP + H2O -> ? (i.e. vesicle associated membrane protein)
Substrates and products: the neurotoxin serotypes show distinct substrate specificities, overview; SNAP25 + H2O -> ? (i.e. synaptosomal-associated protein of 25 kDa, SNAP25 with varying peptide length, substrate specificity of BoNT/C1, e.g. 17mer peptide corresponding to residues 187-203 of SNAP-25 is a substrate for BoNT/C1 (1-430), importance of remote exosites in BoNT/C1 required for activity, assay optimization, overview)
Metals and ions: Zn2+ (zinc metalloprotease)
Activators (+): DTT (essential for activity of BoNT/C1)
pH optimum: 6 (assay at)
Temperature optimum: 37 °C (assay at)
Cloning: high level overexpression by autoinduction method of botulinum neurotoxin serotype C1, comprising residues 1-430, in Escherichia coli strain BL21(DE3) as His-tagged protein
Purification: recombinant His-tagged BoNT/C1(1-430) from Escherichia coli strain B21(DE3) by nickel affinity chromatography
Names used: BoNT; BoNT/C1; Botulinum neurotoxin; botulinum neurotoxin serotype A; botulinum neurotoxin serotype B; botulinum neurotoxin serotype C1; botulinum neurotoxin serotype D; botulinum neurotoxin serotype E; botulinum neurotoxin serotype F; botulinum neurotoxin serotype G

Suzuki, T.; Kouguchi, H.; Watanabe, T.; Hasegawa, K.; Yoneyama, T.; Niwa, K.; Nishikawa, A.; Lee, J.C.; Oguma, K.; Ohyama, T. Effect of nicking the C-terminal region of the Clostridium botulinum serotype D neurotoxin heavy chain on its toxicity and molecular properties (2007), Protein J., 26, 173-181.
Organisms: Clostridium botulinum
Protein: serotype D 4947
Natural substrates and products: toxicity in mice of full-length, single-nicked, and double-nicked enzyme forms, overview
Post-translational modification: proteolytic modification (limited trypsin proteolysis of BoNT produces two nicks, the first nick yields a BoNT 50 kDa light chain disulfide linked to a 100 kDa heavy chain, a second nick arose in Hc C-terminal 10 kDa. The second nick occurrs in the putative binding domain of the BoNT molecule and induces alterations in its secondary structure, leading to a significant reduction of mouse toxicity in comparison with that of the fully activated singly nicked BoNT)
Molecular weight: analytical gel filtration analysis of enzyme fragments from trypsin-derived nicks in the enzyme molecule, overview; 50000 Da (light chain of BoNT, analytical gel filtration); 100000 Da (heavy chain of BoNT, analytical gel filtration)
Names used: Clostridium botulinum serotype D neurotoxin

Ahmed, S.A.; Olson, M.A.; Ludivico, M.L.; Gilsdorf, J.; Smith, L.A. Identification of residues surrounding the active site of type A botulinum neurotoxin important for substrate recognition and catalytic activity (2008), Protein J., 27, 151-162.
Organisms: Clostridium botulinum
Natural substrates and products: SNAP25 + H2O -> ? (zinc-endopeptidase activity of the N-terminal light chain of BoNT/A on synaptosome-associated protein-25 kDa of the SNARE complex)
Substrates and products: identification of active site and surrounding residues involved in substrate recognition and catalysis of BoNT/A, overview
Metals and ions: Zn2+ (zinc endopeptidase, dependent on, addition of ZnCl2 to the assay mixture reduces the activity of BoNT/A, activity ratio of wild-type and mutant enzymes in presence or absence of ZnCl2, overview, BoNT/A LC undergoes autocatalytic degradation into two major fragments in the presence of exogenous zinc)
Inhibitors (-): Zn2+ (addition of exogenous ZnCl2 to the assay mixture reduces the activity of BoNT/Am activity ratio of wild-type and mutant enzymes in presence or absence of ZnCl2, overview)
KM: kinetics of mutant enzymes, overview; 2.92 mM for SNAP25 (pH 7.4, 37°C, recombinant wild-type enzyme in absence of exogenous ZnCl2); 4.81 mM for SNAP25 (pH 7.4, 37°C, recombinant wild-type enzyme in presence of exogenous ZnCl2)
kcat: 0.41 s-1 for SNAP25 (pH 7.4, 37°C, recombinant wild-type enzyme in absence of exogenous ZnCl2); 0.41 s-1 for SNAP25 (pH 7.4, 37°C, recombinant wild-type enzyme in presence of exogenous ZnCl2); 12.35 s-1 for SNAP25 (pH 7.4, 37°C, recombinant wild-type enzyme in absence of exogenous ZnCl2); 12.39 s-1 for SNAP25 (pH 7.4, 37°C, recombinant wild-type enzyme in presence of exogenous ZnCl2)
Post-translational modification: proteolytic modification (BoNT/A LC undergoes autocatalytic degradation into two major fragments in the presence of exogenous zinc, autolysis of wild-type and mtant BoNT/As, overview)
Variants: D130A (site-directed mutagenesis, the mutant shows reduced activity and an altered ratio of activity in absence or presence of exogenous ZnCl2 compared to the wild-type enzyme); D369N (site-directed mutagenesis, the mutant shows reduced activity and an altered ratio of activity in absence or presence of exogenous ZnCl2 compared to the wild-type enzyme); E163L (site-directed mutagenesis, the mutant shows reduced activity and an altered ratio of activity in absence or presence of exogenous ZnCl2 compared to the wild-type enzyme); E163Q (site-directed mutagenesis, the mutant shows reduced activity and an altered ratio of activity in absence or presence of exogenous ZnCl2 compared to the wild-type enzyme); E170A (site-directed mutagenesis, the mutant shows reduced activity and an altered ratio of activity in absence or presence of exogenous ZnCl2 compared to the wild-type enzyme); E256A (site-directed mutagenesis, the mutant shows reduced activity compared to the wild-type enzyme in addition of ZnCl2 but not in absence of it, the ratio of activity in absence or presence of exogenous ZnCl2 is altered compared to the wild-type enzyme); E54A (site-directed mutagenesis, the mutant shows reduced activity and an altered ratio of activity in absence or presence of exogenous ZnCl2 compared to the wild-type enzyme); E63A (site-directed mutagenesis, the mutant shows reduced activity and an altered ratio of activity in absence or presence of exogenous ZnCl2 compared to the wild-type enzyme); K165L (site-directed mutagenesis, the mutant shows reduced activity and an altered ratio of activity in absence or presence of exogenous ZnCl2 compared to the wild-type enzyme); Q161A (site-directed mutagenesis, the mutant shows reduced activity and an altered ratio of activity in absence or presence of exogenous ZnCl2 compared to the wild-type enzyme); Q66A (site-directed mutagenesis, the mutant shows reduced activity and an altered ratio of activity in absence or presence of exogenous ZnCl2 compared to the wild-type enzyme); R230K (site-directed mutagenesis, the mutant shows reduced activity and an altered ratio of activity in absence or presence of exogenous ZnCl2 compared to the wild-type enzyme); R230L (site-directed mutagenesis, the mutant shows reduced activity and an altered ratio of activity in absence or presence of exogenous ZnCl2 compared to the wild-type enzyme); R362L (site-directed mutagenesis, the mutant shows reduced activity and an altered ratio of activity in absence or presence of exogenous ZnCl2 compared to the wild-type enzyme); Y365F (site-directed mutagenesis, the mutant shows reduced activity compared to the wild-type enzyme); Y365N (site-directed mutagenesis, the mutant shows reduced activity and an altered ratio of activity in absence or presence of exogenous ZnCl2 compared to the wild-type enzyme)
pH optimum: 7.4 (assay at)
Temperature optimum: 37 °C (assay at)
Thermal stability: 38-41 °C (thermal denaturation of wild-type and mutant BoNT/As, overview)
Cloning: expression of wild-type and mutant enzymes in Escherichia coli strain BL21(DE3)
Application: medicine (botulinum neurotoxins BoNT/A-G are used as therapeutics in a variety of neuromuscular disorders of the skeletal, glandular, and smooth muscles and pain disorders); molecular biology (botulinum neurotoxins BoNT/A-G are widely used as laboratory research tools); botulinum neurotoxins BoNT/A-G are the most potent of all toxins and potential bioterrorism agents, they are also used in cosmetic applications
Names used: type A botulinum neurotoxin

Antonucci, F.; Bozzi, Y.; Caleo, M. Intrahippocampal infusion of botulinum neurotoxin E (BoNT/E) reduces spontaneous recurrent seizures in a mouse model of mesial temporal lobe epilepsy (2009), Epilepsia, 50, 963-966.
Organisms: Clostridium botulinum
Application: medicine (BoNT/E can reduce seizure incidence in Mus musculus strain C57BL/6N, a mouse model of mesial temporal lobe epilepsy (electroencephalography analysis))
Names used: BoNT/E; botulinum neurotoxin E

Antonucci, F.; Di Garbo, A.; Novelli, E.; Manno, I.; Sartucci, F.; Bozzi, Y.; Caleo, M. Botulinum neurotoxin E (BoNT/E) reduces CA1 neuron loss and granule cell dispersion, with no effects on chronic seizures, in a mouse model of temporal lobe epilepsy (2008), Exp. Neurol., 210, 388-401.
Organisms: Clostridium botulinum
Specific activity: status epilepticus induced in Mus musculus C57BL/6N. Mouse treatment with BoNT/E delays the onset of chronic epilepsy but does not inhibit the occurrence of spontaneous seizures. BoNT/E reduces loss of CA1 pyramidal neurons and dispersion of dentate granule cells. BoNT/E supresses the downregulation of reelin mRNA expression along the hippocampal fissure.
Names used: BoNT/E; botulinum neurotoxin E

Chen, S.; Hall, C.; Barbieri, J.T. Substrate recognition of VAMP-2 by botulinum neurotoxin B and tetanus neurotoxin (2008), J. Biol. Chem., 283, 21153-21159.
Organisms: Clostridium tetani
Substrates and products: mapping experiment shows that residues 40-87 of vesicle-associated membrane protein 2 are sufficient for efficient TeNT cleavage. Mutations in vesicle-associated membrane protein 2 for analysation of binding kinetics to TeNT
KM: mutations at residues 41-51 of substrate vesicle-associated membrane protein 2 show dramatic effects on LC/TeNT cleavage with 320-fold inhibition by the individual mutations, E41A, V42A, V43A, and R47A. Deletion of the N-terminal 50 residues of vesicle-associated membrane protein 2 causes a 500-fold reduction in LC/TeNT efficiency. Mutation D44A shows a 10-fold higher Km (46 microM) and 10-fold lower Turnover Number (0.018 1/sec) than wild-type vesicle-associated membrane protein 2
Variants: single point mutations in VAMP-2 for analysation of binding kinetics to TeNT
Names used: TeNT; Tetanus neurotoxin

Uchida, H.; Matsumoto, M.; Ueda, H. Profiling of BoNT/C3-reversible gene expression induced by lysophosphatidic acid: ephrinB1 gene up-regulation underlying neuropathic hyperalgesia and allodynia (2009), Neurochem. Int., 54, 215-221.
Organisms: Clostridium botulinum, Clostridium botulinum C3
Localisation: extracellular [Clostridium botulinum]
Cloning: mouse microarray test to identify genes induced by injection of lysophosphatidic acid in a BoNT/C3-reversible manner [Clostridium botulinum]
Names used: BoNT/C3 [Clostridium botulinum]; botulinum toxin C3 [Clostridium botulinum]

Nuemket, N.; Tanaka, Y.; Tsukamoto, K.; Tsuji, T.; Nakamura, K.; Kozaki, S.; Yao, M.; Tanaka, I. Preliminary X-ray crystallographic study of the receptor-binding domain of the D/C mosaic neurotoxin from Clostridium botulinum (2010), Acta Crystallogr. Sect. F, 66, 608-610.
Organisms: Clostridium botulinum
Protein: bont (A5JGM8) (strain OFD05, isolated from bovine botulism, seven botulinum toxin serotypes, BoNTs, designated A-G)
Metals and ions: Zn2+ (zinc-dependent endopeptidase)
Source tissue: serotype BoNT/C requires a single ganglioside as a binding receptor on neuronal cells, while serotypes BoNT/A and BoNT/B require two receptors for specific binding. Binding mechanism of the BoNT/OFD05 binding domain and its ganglioside receptors on neuronal host cells, overview
Subunits: BoNTs are large neurotoxic proteins of about 150 kDa that consist of a light chain of 50 kDa, and a heavy chain of 100 kDa linked by a disulfide bond. BoNTs possess binding, translocation and catalytic domains
Crystal structure: purified recombinant native and SeMet-derivative enzyme, mixing of 0.001 ml protein solution containing 1 mg/ml protein in 20 mM Tris-HCl, pH 8.0, and 200 mM NaCl, with 0.001 ml reservoir buffer, containing 0.2 M potassium/sodium tartrate, 0.1 M trisodium citrate, pH 5.6, and 1 M ammonium sulfate for the native enzyme, and 0.1 M MES pH 6.5, 1.6 M magnesium sulfate, and 1 M sodium chloride for the selenium methionine-labeled enzyme, equilibration against 0.1 ml reservoir buffer, 20°C, X-ray diffraction structure determination and analysis at 2.8 A and 3.1 A resolution, respectively
Cloning: recombinant expression of the C-terminally His-tagged BoNT/OFD05 receptor-binding domain, wild-type and SeMet-labeled, in Escherichia coli strain B843 (DE3)
Purification: recombinant C-terminally His-tagged wild-type and SeMet-labeled BoNT/OFD05 receptor-binding domain from Escherichia coli strain B843 (DE3) by nickel affinity chromatography, dialysis, and gel filtration
Names used: BoNT; botulinum toxin; BoNT from Clostridium botulinum OFD05, isolated from bovine botulism in Japan, is a D/C mosaic-type BoNT

Tsai, C.Y.; Chiu, W.C.; Liao, Y.H.; Tsai, C.M. Effects on craniofacial growth and development of unilateral botulinum neurotoxin injection into the masseter muscle (2009), Am. J. Orthod. Dentofacial. Orthop., 135, 142.e1-6.
Organisms: Clostridium botulinum
Protein: botulinum neurotoxin type A, BoNT/A
Function: malfunction (BoNT/A injection induces local masseter muscle atrophy in Wistar rats, with alterations of craniofacial bone growth and development, overview)
Names used: Botulinum neurotoxin

Ozanich, R.M.; Bruckner-Lea, C.J.; Warner, M.G.; Miller, K.; Antolick, K.C.; Marks, J.D.; Lou, J.; Grate, J.W. Rapid multiplexed flow cytometric assay for botulinum neurotoxin detection using an automated fluidic microbead-trapping flow cell for enhanced sensitivity (2009), Anal. Chem., 81, 5783-5793.
Organisms: Clostridium botulinum
Protein: serotype A BoNT
Substrates and products: functional assay of the toxin protease activity using a fluorogenic substrate. Development of a bead-based sandwich immunoassay for botulinum neurotoxin serotype A, BoNT/A, using a recombinant 50 kDa fragment of the BoNT/A heavy chain as a structurally valid simulant. Different anti-BoNT/A antibodies are attached to three different fluorescent, dye encoded flow cytometry beads for multiplexing. The assay is conducted in two formats: a manual microcentrifuge tube format and an automated fluidic system format. Flow cytometry detection is used for both formats, method evaluation, overview
Names used: BoNT/A; Botulinum neurotoxin; botulinum neurotoxin serotype A

Montal, M. Botulinum neurotoxin: a marvel of protein design (2010), Annu. Rev. Biochem., 79, 591-617.
Organisms: Clostridium botulinum
Protein: seven serologically distinct BoNT isoforms A-G
Natural substrates and products: cytosolic SNARE + H2O -> ? (host cytosolic SNARE, i.e. soluble NSF attachment protein receptor, a central helical protein-conducting channel, which chaperones the protease across host endosomes, modelling, overview. Sequence-specific claveage by the endoprotease activity of the BoNT light chains); membrane-anchored SNARE + H2O -> ? (host membrane-anchored SNARE, proteolytically cleaved by BoNT/C); BoNTs exert their neurotoxic effect by a multistep mechanism: binding, internalization, membrane translocation, intracellular traffic, and proteolytic degradation of target. The protein receptors are SV2 for BoNT/A, BoNT/E, and BoNT/F, and synaptotagmin I and II for BoNT/B and BoNT/G. BoNTs enter sensitive host cells via receptor-mediated endocytosis, detailed overview. The protease is chaperoned across host endosomes, DELTApH of early endosomes is finely tuned to elicit drastic conformational changes, leading to the insertion of BoNT into the membrane, while it is auspiciously set to interrupt further processing in the harsh acidic conditions existent inside lysosomes. HC dictates the target cell specificity and, during cell binding and intracellular traffic, serves to chaperone the light chain and HN, which ensures that partial unfolding of the light chain is concomitant with HN channel formation, thereby promoting productive light chain translocation; SNAP-25 + H2O -> ? (i.e. synaptosome-associated protein of 25 kDa, a plasma membrane-associated protein, proteolytically cleaved by BoNT types A, C, and E); synaptobrevin + H2O -> ? (a vesicle-associated membrane protein, also known as VAMP, the most abundant SV entity, proteolytically cleaved by BoNT types B, D, F, and G); Syntaxin + H2O -> ? (proteolytically cleaved by BoNT/C)
Substrates and products: cytosolic SNARE + H2O -> ? (host cytosolic SNARE, i.e. soluble NSF attachment protein receptor, a central helical protein-conducting channel, which chaperones the protease across host endosomes, modelling, overview. Sequence-specific claveage by the endosprotease activity of the BoNT light chains. Enzyme-substrate complex, overview); enzyme-substrate complex, detailed overview. BoNT/C is unique among the BoNTs, in that it cleaves both SNAP-25 and syntaxin, another plasma membrane-anchored SNARE
Metals and ions: Zn2+ (the zinc ion in the active site is purely catalytic, the light chain module is a Zn2+-metalloprotease with a thermolysin-like fold)
Function: malfunction (BoNT proteases are blockers of synaptic transmission in host peripheral cholinergic nervous system synapses, they disable host synaptic vesicle exocytosis by cleaving their cytosolic SNARE, i.e. soluble NSF attachment protein receptor, substrates through cleavage by its N-terminal Zn2+-metalloprotease activity, and are the causative agent of botulism and the most poisonous protein known. Presence of BoNT heavy chain in endosomes or the light chain in the cytosol during intoxication may disrupt the host regulatory networks involved in neuronal protein homeostasis and may trigger a stress response comparable to the endoplasmic reticulum unfolded protein response)
Source tissue: BoNTs enter sensitive host cells via receptor-mediated endocytosis. Exposure of the BoNT-receptor complex to the acidic milieu of endosomes induces a conformational change, leading to the insertion of the HC into the endosomal membrane, thereby forming a transmembrane protein-conducting channel that translocates the light chain to the cytosol where it acts. Disulfide reduction prior to translocation dissociates the light chain from the heavy chain, thereby generating a channel devoid of translocation activity, the channel-forming entity is confined to HN, overview
Post-translational modification: proteolytic modification (the inactive precursor protein is cleaved either by clostridial or tissue proteases into a 50-kDa light chain and a 100 kDa heavy chain linked by an essential interchain disulfide bridge and by the belt, a loop from the heavy chain that wraps around the light chain. Intracellular processing of the toxin, importance of unfolding for efficient translocation, detailed overview)
Subunits: BoNT is a modular enzyme of trimodular protein architecture with an N-terminal Zn2+-metalloprotease, which cleaves the SNARE substrate and chaperones the protease across endosomes, and a C-terminal receptor binding module, consisting of two subdomains that determine target specificity by binding to a ganglioside and a protein receptor on the cell surface and triggering endocytosis, overview. The activated mature toxin consists of the three modules: the N-terminal LC Zn2+-metalloprotease, the heavy chain that encompasses the N-terminal translocation domain HN, and the C-terminal receptor-binding domain HC. The latter comprises two subdomains, a beta-sheet jelly roll fold, denoted HCN, and a beta-tree foil fold carboxy subdomain, known as HCC, structure, overview
pH stability: 5.5 (the BoNT complex and its components precipitate below pH 5.5, overview)
Crystal structure: sructures of BoNT/A, BoNT/B, and BoNT/E holotoxins
Names used: Botulinum neurotoxin